L-tyrosine biosynthesis in Staphylococcus aureus (strain USA300)

Class: Amino-acid biosynthesis

Sub-pathway: (4-hydroxyphenyl)pyruvate from prephenate (NAD(+) route)
Step 1 of 1: Prephenate dehydrogenase, gene tyrA (SAUSA300_1260), UniProt Q2FH71, EC 1.3.1.12
  prephenate + NAD(+) = 3-(4-hydroxyphenyl)pyruvate + CO2 + NADH [RHEA:13869]
